Il10: innate immunity interactions
Curated in InnateDB. Organism: Mus musculus.

- Ahr interacts with Il10 (physical association; Il10 dna). chromatin immunoprecipitation assay, regulatory T cell, PMID 20676095
- Batf interacts with Il10 (physical association; Il10 dna). chromatin immunoprecipitation assay, lymphocyte, spleen, PMID 28166218
- Complex of 3 interactors (physical association; Il10 dna). chromatin immunoprecipitation assay, lymphocyte, spleen, PMID 28166218
- Complex of 45 interactors (physical association; Oasl1 dna, Irf7 dna, Fgl2 dna, Ccl5 dna, Edil3 dna, Hist1h2bb dna, Il10 dna, Rsad2 dna, Ccrn4l dna, Mx1 dna, Cd72 dna, Ifih1 dna, Cmpk2 dna, Zfp583 dna, Cbr2 dna, Oas3 dna, Mx2 dna, Gpr85 dna, Ifi27l2a dna, Bank1 dna, Olfr1230 dna, Oasl2 dna, Il27 dna, Stard6 dna, Ddx60 dna, Ddhd1 dna, Nusap1 dna, Nt5c3 dna, Rtp4 dna, Mrto4 dna, Cenpw dna, Htr2a dna, Siglec1 dna, Fbxo39 dna, Rad51 dna, Usp18 dna, Cdkn2c dna, Rdh14 dna, Plk1 dna, Ddx58 dna, Gm5129 dna, Dhx58 dna). chromatin immunoprecipitation assay, macrophage, bone marrow, PMID 22982991
- Foxd3 interacts with Il10 (physical association; Il10 dna). chromatin immunoprecipitation assay, B cell, spleen, PMID 27995618
- Il10 interacts with Etv6 (physical association; Il10 dna). chromatin immunoprecipitation assays, macrophage, PMID 19299558
- Il10 interacts with Maf (physical association; Il10 dna). chromatin immunoprecipitation assay, regulatory T cell, PMID 20676095
- Il10 interacts with Ncor2 (physical association; Il10 dna). chromatin immunoprecipitation assays, macrophage, PMID 19299558
- Il10 interacts with Nfatc2 (physical association; Il10 dna). electrophoretic mobility supershift assay, T cell, T-cell lymphoma cell, PMID 18962896; chromatin immunoprecipitation assays, T-helper 2 cell, PMID 18962896
- Il10 interacts with Stat6 (physical association; Il10 dna). chromatin immunoprecipitation assay, T-helper 2 cell, spleen, PMID 20620946
- Il10ra physically interacts with Il10 (physical interaction). protein cross-linking with a bifunctional reagent, PMID 8248239
- Irf1 interacts with Il10 (physical association; Il10 dna). chromatin immunoprecipitation assay, lymphocyte, spleen, PMID 28166218
- Irf4 interacts with Il10 (physical association; Il10 dna). chromatin immunoprecipitation assay, T cell, PMID 21378976; chromatin immunoprecipitation assay, CD8-positive, alpha-beta T cell, spleen, PMID 24056747
- Irf4 interacts with Il10 (transcriptional regulation; Il10 dna). electrophoretic mobility supershift assay, T-helper cell, PMID 18962896; chromatin immunoprecipitation assays, T-helper 2 cell, PMID 18962896; affinity chromatography technology, T-helper 2 cell, PMID 19592658; chromatin immunoprecipitation assays, T-helper 2 cell, PMID 19592658
- Mef2d interacts with Il10 (physical association; Il10 dna). chromatin immunoprecipitation assay, microglial cell, brain, PMID 25890150
- Nfatc1 interacts with Il10 (transcriptional regulation; Il10 dna). electrophoretic mobility supershift assay, T cell, T-cell lymphoma cell, PMID 18962896; chromatin immunoprecipitation assays, T-helper 2 cell, PMID 18962896
- Nfil3 interacts with Il10 (transcriptional regulation; Il10 dna). chromatin immunoprecipitation assay, T cell, PMID 21460847
- Prdm1 interacts with Il10 (physical association; Il10 dna). chromatin immunoprecipitation assay, T cell, PMID 21378976
- Stat4 interacts with Il10 (physical association; Il10 dna). chromatin immunoprecipitation assay, T-helper 1 cell, spleen, PMID 20620946